hexokinase

Organism: Saccharomyces cerevisiae S288C

Subunits:
Hexokinase GLK1 (GLK1, UniProt P17709), EC 2.7.1.2. Two isoenzymes, hexokinase-1 and hexokinase-2, can phosphorylate keto- and aldohexoses in yeast, whereas a third isoenzyme, GLK, is specific for aldohexoses. All glucose phosphorylating enzymes are involved in glucose uptake.
Putative glucokinase-2 (EMI2, UniProt Q04409), EC 2.7.1.2. Putative glucokinase involved in phosphorylation of aldohexoses and glucose uptake (By similarity). Involved in sporulation. Required for the full activation of the early meiotic inducer IME1.
Hexokinase-1 (HXK1, UniProt P04806), EC 2.7.1.1
Hexokinase 2 (HXK2, UniProt P04807), EC 2.7.1.1. Main glucose phosphorylating enzyme. May play a regulatory role in both induction and repression of gene expression by glucose.
Putative hexokinase YLR446W (YLR446W, UniProt Q06204), EC 2.7.1.1

Reactions catalysed:
Adenosine triphosphate + D-Fructose => Adenosine diphosphate + β-D-Fructose 6-phosphate
Adenosine triphosphate + D-Mannose => Adenosine diphosphate + Mannose 6-phosphate